A KEGG ortholog group

Diseases:
  Progressive familial intrahepatic cholestasis (H00624)
  Arthrogryposis, renal dysfunction, and cholestasis (H00950)

Functional classification:
  KEGG Orthology (KO) > Brite Hierarchies > Protein families: genetic information processing > Membrane trafficking
  Membrane trafficking > Endosome - Lysosome transport > Others > Others

The ortholog described above: vacuolar protein sorting-associated protein 33B
KEGG ortholog K23281
Symbol: VPS33B

Genes in model organisms:
  Homo sapiens (human): VPS33B
  Mus musculus (house mouse): Vps33b
  Caenorhabditis elegans (nematode): vps-33.2
  Rattus norvegicus (rat): Vps33b
  Danio rerio (zebrafish): vps33b

References:
  Carim L et al. Cloning, mapping and expression analysis of VPS33B, the human orthologue of rat Vps33b. Cytogenet Cell Genet 89:92-5 (2000) doi:10.1159/000015571
